Organism: Homo sapiens

Complexes listed under this subunit:
HT_DM_Cluster53: SAG, ACHE, ARRB2, ARR3, ARRB1, UBE2G2, [this subunit], OSR2, OSR1, YAE1, AASDHPPT [Compleat; PMID 22036573]

Subunit: RAE1